Increased, serotonin (5-HT) leads to Increased, oocyte maturation
Key event relationship 1212, AOP-Wiki
Upstream event: Increased, serotonin (5-HT)
Downstream event: Increased, oocyte maturation

Part of:
- 5-hydroxytryptamine transporter (5-HTT) inhibition leading to population increase (AOP 195)